Relations of Homo sapiens SIX3 in Comparative Toxicogenomics Database, through Pathway Commons
This database curates links between chemicals and genes. Its gene-to-gene pairs are inferred by rule, often only because both genes are linked to the same chemical, so the cited papers may not show a direct effect.

SIX3 has its expression controlled by NOG [PMID 27188386]; PPARA [PMID 19710929].
SIX3 is affected by Manganese [PMID 17175027]; N(alpha)-methyl-L-tryptophan [PMID 31054353]; N-methyl-4-phenylpyridinium [PMID 24810058]; all-trans-retinoic acid [PMID 21934132, 23724009, 33167477]; atrazine [PMID 22378314]; belinostat [PMID 26272509, 27188386]; benzo[a]pyrene [PMID 27901495]; bis(2-ethylhexyl) phthalate [PMID 31163220]; bisphenol A [PMID 31601247]; butanal [PMID 26079696]; carbamazepine [PMID 25979313]; dexamethasone [PMID 34464682, 34742744]; dorsomorphin [PMID 27188386]; entinostat [PMID 26272509, 27188386]; fulvestrant [PMID 31601247]; hydrogen peroxide [PMID 21179406]; manganese(II) chloride [PMID 17175027]; mercury dibromide [PMID 27188386]; methylmercury chloride [PMID 34089799]; p-chloromercuribenzoic acid [PMID 26272509, 27188386]; panobinostat [PMID 26272509, 27188386]; pentanal [PMID 26079696]; phenylmercury acetate [PMID 26272509, 27188386]; pirinixic acid [PMID 19710929]; trichostatin A [PMID 24935251, 26272509, 27188386].
SIX3 is affected by valproic acid [PMID 17963808, 19101580, 23179753, 24383497, 24849673, 24935251 and 4 more]; vorinostat [PMID 26272509, 27188386].